PI3K/Akt signaling pathway is involved in several human cancers
The Phosphatidylinositol 3-Kinase/Akt Signaling Pathway in Medullary Thyroid Cancer. Susan C. Pitt, et al. Surgery. ;144(5):721-724. PMC3245622, F1

The PI3K/Akt signaling pathway is involved in several human cancers. When bound, growth factor (GF) receptor tyrosine kinases (RTK) recruit PI3K, a heterodimer with both a regulatory p85 and a catalytic p110 subunit. PI3K phosphorylates PIP2 creating PIP3, which then activates Akt. Once phosphorylated by PIP3, Akt affects many cellular processes either directly (dark lines) or indirectly (dashed lines) through the regulation of downstream mediators. By inhibiting proteins that promote apoptosis, such as p53, Bad, and the FOXO family of forkhead transcription factors, Akt furthers cell survival. Akt also regulates survival by stimulating pro-survival proteins like NF-κB. Indirect activation of the mTOR pathway by Akt increases protein synthesis and cell growth, while the triggering of eNOS overexpression is thought to contribute to tumor angiogenesis. In addition, Akt is indirectly involved in the control of cell cycle progression through interactions with FOXO transcription factors, GSK3, Myc, and subsequent effects on cyclin D1 and p27KIP1 (not depicted).

Candidate Homo sapiens genes, from OCR of the figure and alias matching: PTEN, BAD, MTOR
